Regulated operon: sdp
Species: Bacillus subtilis 168
Database: DBTBS 4.1

Genes
Genes Synonyms Direction Genome position Function COG ID
yvaW sdpA + 3463320..3463796

 
yvaX sdpB + 3463793..3464764

 
yvaY sdpC + 3464807..3465418

 

Operon evidence: Genome analysis
Reference: Gonzalez-Pastor JE, et al. (2003)

Promoters

Binding factor Regulation Location Absolute position Binding seq.(cis-element) Experimental evidence
AbrB Negative ND ND ND Fujita M, et al. (2005): RG DB
Rok Negative ND ND ND Albano M, et al. (2005): RG AR DB GS
Spo0A Negative ND ND ND Fujita M, et al. (2005): OV RG GS
Molle V, et al. (2003): CH GS

Terminator

Terminator sequence Absolute position Position from stop codon Free energy [kcal/mol] Downstream of
TAATCCATTATAATTGAGTGTCTTGCGGATTGCTCCGCAAGACACTTTTTCAACGTGAAC
                 >>>>>>>>>>>>    <<<<<<<<<<<<
3466402..3466429
984..1011
-23.4
yvaY
